Curated chemical-gene interactions, Comparative Toxicogenomics Database
Organism: Rattus norvegicus

Interactions in context:
- the compound inhibits the reaction [Aluminum Chloride results in increased activity of ACHE protein] (PMID 36447373)
- the compound inhibits the reaction [Aluminum Chloride results in increased expression of BAX protein] (PMID 36447373)
- the compound inhibits the reaction [Aluminum Chloride results in decreased expression of BCL2 protein] (PMID 36447373)
- the compound inhibits the reaction [Aluminum Chloride results in decreased expression of BDNF protein] (PMID 36447373)
- the compound inhibits the reaction [Aluminum Chloride results in increased activity of CASP3 protein] (PMID 36447373)
- the compound inhibits the reaction [Aluminum Chloride results in decreased activity of CAT protein] (PMID 36447373)
- the compound inhibits the reaction [Aluminum Chloride results in decreased activity of GSR protein] (PMID 36447373)
- the compound inhibits the reaction [Aluminum Chloride results in decreased expression of HMOX1 mRNA] (PMID 36447373)
- the compound inhibits the reaction [Aluminum Chloride results in increased expression of IL1B protein] (PMID 36447373)
- the compound inhibits the reaction [Aluminum Chloride results in decreased expression of NFE2L2 mRNA] (PMID 36447373)
- the compound inhibits the reaction [Aluminum Chloride results in increased expression of NOS2 mRNA] (PMID 36447373)
- the compound inhibits the reaction [Aluminum Chloride results in increased expression of PTGS2 protein] (PMID 36447373)
- the compound inhibits the reaction [Aluminum Chloride results in increased expression of RELA protein] (PMID 36447373)
- the compound inhibits the reaction [Aluminum Chloride results in increased expression of TNF protein] (PMID 36447373)

Effects on cell and tissue processes:
- the compound inhibits the reaction [Aluminum Chloride results in increased glutathione metabolic process], in Hippocampus (PMID 36447373)
- the compound inhibits the reaction [[Aluminum Chloride results in increased glutathione metabolic process] which results in decreased abundance of Glutathione], in Hippocampus (PMID 36447373)
- the compound inhibits the reaction [Aluminum Chloride results in increased lipid oxidation], in Hippocampus (PMID 36447373)
- the compound inhibits the reaction [[Aluminum Chloride results in increased lipid oxidation] which results in increased abundance of Malondialdehyde], in Hippocampus (PMID 36447373)
- the compound inhibits the reaction [Aluminum Chloride results in increased negative regulation of glutathione peroxidase activity], in Hippocampus (PMID 36447373)
- the compound inhibits the reaction [Aluminum Chloride results in increased negative regulation of P-type sodium:potassium-exchanging transporter activity], in Hippocampus (PMID 36447373)
- the compound inhibits the reaction [Aluminum Chloride results in increased negative regulation of superoxide dismutase activity], in Hippocampus (PMID 36447373)
- the compound inhibits the reaction [Aluminum Chloride results in increased neurotransmitter metabolic process], in Hippocampus (PMID 36447373)
- the compound inhibits the reaction [[Aluminum Chloride results in increased neurotransmitter metabolic process] which results in decreased abundance of Norepinephrine], in Hippocampus (PMID 36447373)
- the compound inhibits the reaction [Aluminum Chloride results in increased positive regulation of neuron death], in CA1 Region, Hippocampal (PMID 36447373)
- the compound inhibits the reaction [Aluminum Chloride results in increased positive regulation of nitric oxide biosynthetic process], in Hippocampus (PMID 36447373)
- the compound inhibits the reaction [Aluminum Chloride results in increased positive regulation of prostaglandin biosynthetic process], in Hippocampus (PMID 36447373)
- the compound inhibits the reaction [[Aluminum Chloride results in increased positive regulation of prostaglandin biosynthetic process] which results in increased abundance of Dinoprostone], in Hippocampus (PMID 36447373)

Compound: Prodigiosin (MeSH D011353)
